Schematic representation of amino acid metabolism pathways enriched with metabolites that exhibit differential abundance between females and males
Proximity to a hazardous waste thermal treatment facility alters human physiology: a community-driven pilot study. Avinash Kumar, et al. Exp Biol Med (Maywood). 2025;250(NA). PMC12394085, F6

(A) Schematic representation of amino acid metabolism pathways enriched with metabolites that exhibit differential abundance between females and males. Metabolites highlighted in red are significantly more abundant in females, while those in blue are significantly less abundant (P < 0.1). (B–D) Illustrating the most impacted pathways for differentially abundant metabolites in the Less than 5 km vs. Greater than 5 km groups. Metabolites highlighted in red are significantly upregulated, while those in blue are significantly downregulated in the Less than 5 km group (P < 0.1) (B) Schematic representation of energy and sulfur compound metabolism pathways. (C) Schematic representation of energy and carbohydrate metabolism pathways. (D) Schematic representation of nucleotide and amino acid metabolism pathways
